L-methionine biosynthesis via de novo pathway in Mycobacterium tuberculosis (strain ATCC 25177 / H37Ra)

Class: Amino-acid biosynthesis

Sub-pathway: L-methionine from L-homocysteine (MetE route)
Step 1 of 1: 5-methyltetrahydropteroyltriglutamate--homocysteine methyltransferase, gene metE (MRA_1142), UniProt A5U1I0, EC 2.1.1.14
  5-methyltetrahydropteroyltri-L-glutamate + L-homocysteine = tetrahydropteroyltri-L-glutamate + L-methionine [RHEA:21196]
  Cofactors: Zn(2+)
  Evidence for the pathway: by sequence model

Sub-pathway: O-acetyl-L-homoserine from L-homoserine
Step 1 of 1: Homoserine O-acetyltransferase, gene metXA (MRA_3382), UniProt A5U815, EC 2.3.1.31
  L-homoserine + acetyl-CoA = O-acetyl-L-homoserine + CoA [RHEA:13701]
  Location: Cytoplasm
  Function: Transfers an acetyl group from acetyl-CoA to L-homoserine, forming acetyl-L-homoserine.
  Evidence for the pathway: by sequence model
